24-methylenecholesterol + UDP-alpha-D-glucose = 24-methylene cholesteryl beta-D-glucoside + UDP + H(+)
Rhea reaction RHEA:61944

Left side:
- 24-methylenecholesterol: CHEBI:19812; formula C28H46O, charge 0; SMILES C=C(CC[C@@H](C)[C@H]1CC[C@H]2[C@@H]3CC=C4C[C@@H](O)CC[C@]4(C)[C@H]3CC[C@]12C)C(C)C
- UDP-alpha-D-glucose [UDP-α-D-glucose(2−)]: CHEBI:58885; formula C15H22N2O17P2, charge -2; SMILES O=c1ccn([C@@H]2O[C@H](COP(=O)([O-])OP(=O)([O-])O[C@H]3O[C@H](CO)[C@@H](O)[C@H](O)[C@H]3O)[C@@H](O)[C@H]2O)c(=O)[nH]1
Right side:
- 24-methylene cholesteryl beta-D-glucoside [24-methylenecholesteryl β-D-glucoside]: CHEBI:145114; formula C34H56O6, charge 0; SMILES C=C(CC[C@@H](C)[C@H]1CC[C@H]2[C@@H]3CC=C4C[C@@H](O[C@@H]5O[C@H](CO)[C@@H](O)[C@H](O)[C@H]5O)CC[C@]4(C)[C@H]3CC[C@]12C)C(C)C
- UDP [UDP(3−)]: CHEBI:58223; formula C9H11N2O12P2, charge -3; SMILES O=c1ccn([C@@H]2O[C@H](COP(=O)([O-])OP(=O)([O-])[O-])[C@@H](O)[C@H]2O)c(=O)[nH]1
- H(+) [hydron]: CHEBI:15378; formula H, charge 1; SMILES [H+]
Reaction SMILES (left to right): [H][C@@]12C/C=C3/C[C@@H](O)CC[C@]3(C)[C@@]1([H])CC[C@@]1(C)[C@@]2([H])CC[C@]1([H])[C@H](C)CCC(=C)C(C)C.O=C1C=CN([C@@H]2O[C@H](COP(=O)([O-])OP(=O)([O-])O[C@H]3O[C@H](CO)[C@@H](O)[C@H](O)[C@H]3O)[C@@H](O)[C@H]2O)C(=O)N1>>[H][C@@]12C/C=C3/C[C@@H](O[C@@H]4O[C@H](CO)[C@@H](O)[C@H](O)[C@H]4O)CC[C@]3(C)[C@@]1([H])CC[C@@]1(C)[C@@]2([H])CC[C@]1([H])[C@H](C)CCC(=C)C(C)C.O=C1C=CN([C@@H]2O[C@H](COP(=O)([O-])OP(=O)([O-])[O-])[C@@H](O)[C@H]2O)C(=O)N1.[H+]
Status: approved, chemically balanced.
Gene Ontology function: GO:0016906 sterol 3-beta-glucosyltransferase activity
Specific form of: a sterol + UDP-alpha-D-glucose = a sterol 3-beta-D-glucoside + UDP + H(+) (RHEA:22724)

Literature: PMID:17293176
